Curated chemical-gene interactions, Comparative Toxicogenomics Database
Organism: Homo sapiens

The compound results in increased expression of protein:
- BAX, DDIT3, HSPA5, TP53 (PMID 23036742)
- DNM1L, MFN2, SQSTM1 (PMID 28302704)
- TXNIP (PMID 29426000)

The compound results in increased expression of mRNA:
- AOX1 (PMID 23274001)
- CXCL8 (PMID 29412148)
- MIR34A (PMID 28302704)

The compound results in decreased expression of protein:
- ATG7 (PMID 28302704)
- BCL2 (PMID 23036742)
- SIRT1 (PMID 29426000)

The compound results in decreased expression of mRNA:
- ATOX1, GSS, TXNRD1 (PMID 23274001)

The compound results in increased cleavage of protein:
- CASP3 (PMID 23036742)

The compound results in increased activity of protein:
- HSF1 (PMID 34170685)

The compound results in increased secretion of protein:
- IL6 (PMID 29412148)

The compound affects the localization of protein:
- RELA (PMID 29412148)

Interactions in context:
- sodium bisulfide inhibits the reaction [the compound results in increased expression of AOX1 mRNA] (PMID 23274001)
- [the compound co-treated with Glucose deficiency] promotes the reaction [Leflunomide results in increased expression of ATF4 protein] (PMID 29427785)
- MIR34A mRNA promotes the reaction [the compound results in decreased expression of ATG7 protein] (PMID 28302704)
- sodium bisulfide inhibits the reaction [the compound results in decreased expression of ATOX1 mRNA] (PMID 23274001)
- Phycocyanin inhibits the reaction [the compound results in increased expression of BAX protein] (PMID 23036742)
- Phycocyanin inhibits the reaction [the compound results in decreased expression of BCL2 protein] (PMID 23036742)
- Phycocyanin inhibits the reaction [the compound results in increased cleavage of CASP3 protein] (PMID 23036742)
- ginsenoside F1 inhibits the reaction [the compound results in increased expression of CXCL8 mRNA] (PMID 29412148)
- ginsenoside F1 inhibits the reaction [the compound results in increased secretion of CXCL8 protein] (PMID 29412148)
- [the compound co-treated with Glucose deficiency] promotes the reaction [Leflunomide results in increased expression of DDIT3 protein] (PMID 29427785)
- Phycocyanin inhibits the reaction [the compound results in increased expression of DDIT3 protein] (PMID 23036742)
- MIR34A mRNA promotes the reaction [the compound results in increased expression of DNM1L protein] (PMID 28302704)
- GALK1 protein results in increased metabolism of the compound (PMID 20696150)
- [GALK1 protein results in increased metabolism of the compound] which results in increased abundance of galactose-1-phosphate (PMID 20696150)
- sodium bisulfide inhibits the reaction [the compound results in decreased expression of GSS mRNA] (PMID 23274001)
- the compound affects the reaction [Fusaric Acid affects the expression of HIF1A protein] (PMID 31654802)
- Phycocyanin inhibits the reaction [the compound results in increased expression of HSPA5 protein] (PMID 23036742)
- 3-(4-methylphenylsulfonyl)-2-propenenitrile inhibits the reaction [the compound results in increased secretion of IL6 protein] (PMID 29412148)
- ginsenoside compound K inhibits the reaction [the compound results in increased secretion of IL6 protein] (PMID 29412148)
- ginsenoside F1 inhibits the reaction [the compound results in increased secretion of IL6 protein] (PMID 29412148)
- ginsenoside Rg3 inhibits the reaction [the compound results in increased secretion of IL6 protein] (PMID 29412148)
- ginsenoside Rh1 inhibits the reaction [the compound results in increased secretion of IL6 protein] (PMID 29412148)
- ginsenoside Rh2 inhibits the reaction [the compound results in increased secretion of IL6 protein] (PMID 29412148)
- MIR34A mRNA promotes the reaction [the compound results in increased expression of MFN2 protein] (PMID 28302704)
- MIR34A mRNA promotes the reaction [the compound results in increased expression of SQSTM1 protein] (PMID 28302704)
- ND4 protein affects the metabolism of the compound (PMID 8662757)
- the compound affects the reaction [Fusaric Acid results in increased expression of PDK1 protein] (PMID 31654802)
- the compound affects the reaction [Fusaric Acid results in increased expression of PKM mRNA] (PMID 31654802)
- ginsenoside F1 inhibits the reaction [the compound affects the localization of RELA protein] (PMID 29412148)
- SB 203580 inhibits the reaction [the compound affects the localization of RELA protein] (PMID 29412148)
- [Glucose deficiency co-treated with the compound co-treated with Amino Acids co-treated with Pyruvic Acid] inhibits the reaction [Resveratrol results in increased expression of SIRT1 protein] (PMID 27358235)
- SLC2A2 protein results in increased transport of the compound (PMID 8457197)
- the compound inhibits the reaction [SLC2A3 protein results in increased transport of Deoxyglucose] (PMID 8457197)
- Glucose inhibits the reaction [SLC2A3 protein results in increased transport of the compound] (PMID 8457197)
- Maltose inhibits the reaction [SLC2A3 protein results in increased transport of the compound] (PMID 8457197)
- SLC2A3 protein results in increased transport of the compound (PMID 8457197)
- the compound inhibits the reaction [[Sodium co-treated with SLC5A1 protein] results in increased uptake of methylglucoside] (PMID 16300400)
- SLC5A1 protein affects the transport of the compound (PMID 17288452)
- Hydroxychloroquine inhibits the reaction [Metformin inhibits the reaction [the compound results in increased expression of SQSTM1 protein]] (PMID 29426000)
- Metformin inhibits the reaction [the compound results in increased expression of SQSTM1 protein] (PMID 29426000)
- Phycocyanin inhibits the reaction [the compound results in increased expression of TP53 protein] (PMID 23036742)
- Hydroxychloroquine inhibits the reaction [Metformin inhibits the reaction [the compound results in increased expression of TXNIP protein]] (PMID 29426000)
- Metformin inhibits the reaction [the compound results in increased expression of TXNIP protein] (PMID 29426000)
- sodium bisulfide inhibits the reaction [the compound results in decreased expression of TXNRD1 mRNA] (PMID 23274001)

Effects on cell and tissue processes:
- [the compound results in increased susceptibility to 3-(4-chloro-3-nitrolphenyl)-1,2,3-oxadiazolium-5-olate] which affects aerobic respiration, in Hep G2 Cells, Mitochondria (PMID 27417255)
- Fusaric Acid inhibits the reaction [[the compound results in increased oxidative phosphorylation] which results in increased ATP biosynthetic process], in Hep G2 Cells, Intracellular Space (PMID 31654802)
- [the compound results in increased oxidative phosphorylation] which results in increased ATP biosynthetic process, in Hep G2 Cells, Intracellular Space (PMID 31654802)
- oligomycin A inhibits the reaction [[the compound results in increased oxidative phosphorylation] which results in increased ATP biosynthetic process], in Hep G2 Cells, Intracellular Space (PMID 31654802)
- [4-phenyl-5-(4-nitrocinnamoyl)-1,3,4-thiadiazolium-2-phenylamine co-treated with the compound] affects ATP metabolic process, in Hep G2 Cells (PMID 34563518)
- [4-phenyl-5-(4-nitrocinnamoyl)-1,3,4-thiadiazolium-2-phenylamine co-treated with the compound] affects ATP metabolic process, in Brain, Cell Line, Tumor (PMID 35420333)
- [[4-phenyl-5-(4-nitrocinnamoyl)-1,3,4-thiadiazolium-2-phenylamine co-treated with the compound] affects ATP metabolic process] which results in decreased abundance of Adenosine Triphosphate, in Hep G2 Cells (PMID 34563518)
- [[4-phenyl-5-(4-nitrocinnamoyl)-1,3,4-thiadiazolium-2-phenylamine co-treated with the compound] affects ATP metabolic process] which results in increased abundance of Adenosine Triphosphate, in Brain, Cell Line, Tumor (PMID 35420333)
- 4-phenyl-5-(4-nitrocinnamoyl)-1,3,4-thiadiazolium-2-phenylamine promotes the reaction [[the compound affects ATP metabolic process] which results in increased abundance of Adenosine Triphosphate], in Brain, Cell Line, Tumor (PMID 35420333)
- [[Adenosine Triphosphate co-treated with lipopolysaccharide, Escherichia coli O111 B4] affects carbohydrate metabolic process] which results in increased abundance of the compound, in THP-1 Cells (PMID 37001609)
- [[Adenosine Triphosphate co-treated with lipopolysaccharide, Escherichia coli O111 B4 co-treated with hydroxysafflor yellow A] affects carbohydrate metabolic process] which results in increased abundance of the compound, in THP-1 Cells (PMID 37001609)
- [the compound results in increased susceptibility to 3-(4-chloro-3-nitrolphenyl)-1,2,3-oxadiazolium-5-olate] which results in increased cell death, in Hep G2 Cells (PMID 27417255)
- [the compound results in increased susceptibility to 3-(4-chloro-3-nitrolphenyl)-1,2,3-oxadiazolium-5-olate] which results in decreased cell population proliferation, in Hep G2 Cells (PMID 27417255)
- [4-phenyl-5-(4-nitrocinnamoyl)-1,3,4-thiadiazolium-2-phenylamine co-treated with the compound] results in decreased cellular metabolic process, in Hep G2 Cells (PMID 34563518)
- [4-phenyl-5-(4-nitrocinnamoyl)-1,3,4-thiadiazolium-2-phenylamine co-treated with the compound] results in decreased cellular metabolic process, in Brain, Cell Line, Tumor (PMID 35420333)
- [Bongkrekic Acid co-treated with the compound] results in decreased cellular metabolic process, in Kidney Tubules, Proximal, Epithelial Cells, Cell Line, Transformed (PMID 37154957)
- [carboxyatractyloside co-treated with the compound] results in decreased cellular metabolic process, in Kidney Tubules, Proximal, Epithelial Cells, Cell Line, Transformed (PMID 37154957)
- [CD 437 co-treated with the compound] results in decreased cellular metabolic process, in Kidney Tubules, Proximal, Epithelial Cells, Cell Line, Transformed (PMID 37154957)
- CYP2D6 protein affects the reaction [the compound promotes the reaction [[perhexiline maleate results in increased abundance of Perhexiline] which results in decreased cellular metabolic process]], in Hep G2 Cells (PMID 36083301)
- CYP3A4 protein affects the reaction [the compound promotes the reaction [[perhexiline maleate results in increased abundance of Perhexiline] which results in decreased cellular metabolic process]], in Hep G2 Cells (PMID 36083301)
- the compound promotes the reaction [[perhexiline maleate results in increased abundance of Perhexiline] which results in decreased cellular metabolic process], in Hep G2 Cells (PMID 36083301)
- the compound results in decreased cellular metabolic process, in Hep G2 Cells (PMID 31654802)
- [the compound results in increased susceptibility to 4-chloro-N-((4-(1,1-dimethylethyl)phenyl)methyl)-3-ethyl-1-methyl-1H-pyrazole-5-carboxamide] which results in decreased cellular metabolic process, in Hep G2 Cells (PMID 32607615, 34642769)
- [the compound results in increased susceptibility to Antimycin A] which results in decreased cellular metabolic process, in Hep G2 Cells (PMID 32607615, 34642769)
- [the compound results in increased susceptibility to deguelin] which results in decreased cellular metabolic process, in Hep G2 Cells (PMID 32607615, 34642769)
- [the compound results in increased susceptibility to fenazaquin] which results in decreased cellular metabolic process, in Hep G2 Cells (PMID 34642769)
- [the compound results in increased susceptibility to fenpyroximate] which results in decreased cellular metabolic process, in Hep G2 Cells (PMID 32607615, 34642769)
- [the compound results in increased susceptibility to hydramethylnon] which results in decreased cellular metabolic process, in Hep G2 Cells (PMID 34642769)
- [the compound results in increased susceptibility to picoxystrobin] which results in decreased cellular metabolic process, in Hep G2 Cells (PMID 32607615, 34642769)
- [the compound results in increased susceptibility to pyrachlostrobin] which results in decreased cellular metabolic process, in Hep G2 Cells (PMID 32607615, 34642769)
- [the compound results in increased susceptibility to pyridaben] which results in decreased cellular metabolic process, in Hep G2 Cells (PMID 34642769)
- [the compound results in increased susceptibility to pyrimidifen] which results in decreased cellular metabolic process, in Hep G2 Cells (PMID 32607615, 34642769)
- [the compound results in increased susceptibility to Rotenone] which results in decreased cellular metabolic process, in Hep G2 Cells (PMID 32607615, 34642769)
- [the compound results in increased susceptibility to Sterigmatocystin] promotes the reaction [Sterigmatocystin results in decreased cellular metabolic process], in Neurons, Cell Line, Tumor (PMID 32553934)
- Rotenone promotes the reaction [[the compound results in increased susceptibility to Sterigmatocystin] promotes the reaction [Sterigmatocystin results in decreased cellular metabolic process]], in Neurons, Cell Line, Tumor (PMID 32553934)
- [4-phenyl-5-(4-nitrocinnamoyl)-1,3,4-thiadiazolium-2-phenylamine co-treated with the compound] results in decreased cellular respiration, in Hep G2 Cells (PMID 34563518)
- [4-phenyl-5-(4-nitrocinnamoyl)-1,3,4-thiadiazolium-2-phenylamine co-treated with the compound] results in decreased cellular respiration, in Brain, Cell Line, Tumor (PMID 35420333)
- [Bongkrekic Acid co-treated with the compound] results in decreased cellular respiration, in Kidney Tubules, Proximal, Epithelial Cells, Cell Line, Transformed (PMID 37154957)
- [carboxyatractyloside co-treated with the compound] results in decreased cellular respiration, in Kidney Tubules, Proximal, Epithelial Cells, Cell Line, Transformed (PMID 37154957)
- [CD 437 co-treated with the compound] results in decreased cellular respiration, in Kidney Tubules, Proximal, Epithelial Cells, Cell Line, Transformed (PMID 37154957)
- the compound results in increased cellular senescence, in Neurons, Cell Line, Tumor (PMID 29412148)
- [4-phenyl-5-(4-nitrocinnamoyl)-1,3,4-thiadiazolium-2-phenylamine co-treated with the compound] results in increased citrate synthase activity, in Brain, Cell Line, Tumor (PMID 35420333)
- the compound affects the reaction [Fusaric Acid results in increased lactate biosynthetic process], in Hep G2 Cells (PMID 31654802)
- [4-phenyl-5-(4-nitrocinnamoyl)-1,3,4-thiadiazolium-2-phenylamine co-treated with the compound] results in increased lactate dehydrogenase activity, in Brain, Cell Line, Tumor, Extracellular Fluid (PMID 35420333)
- [4-phenyl-5-(4-nitrocinnamoyl)-1,3,4-thiadiazolium-2-phenylamine co-treated with the compound] affects lactate metabolic process, in Hep G2 Cells (PMID 34563518)
- [[4-phenyl-5-(4-nitrocinnamoyl)-1,3,4-thiadiazolium-2-phenylamine co-treated with the compound] affects lactate metabolic process] which results in increased abundance of Lactic Acid, in Hep G2 Cells (PMID 34563518)
- the compound results in increased lipid oxidation, in Neurons, Cell Line, Tumor (PMID 23274001)
- sodium bisulfide inhibits the reaction [the compound results in increased lipid oxidation], in Neurons, Cell Line, Tumor (PMID 23274001)
- [Acetaminophen co-treated with Glucose deficiency co-treated with the compound] results in decreased mitochondrial ATP synthesis coupled electron transport, in Hep G2 Cells (PMID 25746382)
- [Amiodarone co-treated with Glucose deficiency co-treated with the compound] results in decreased mitochondrial ATP synthesis coupled electron transport, in Hep G2 Cells (PMID 25746382)
- [Antimycin A co-treated with Glucose deficiency co-treated with the compound] results in decreased mitochondrial ATP synthesis coupled electron transport, in Hep G2 Cells (PMID 25746382)
- [Buspirone co-treated with Glucose deficiency co-treated with the compound] results in decreased mitochondrial ATP synthesis coupled electron transport, in Hep G2 Cells (PMID 25746382)
- [Carbonyl Cyanide m-Chlorophenyl Hydrazone co-treated with Glucose deficiency co-treated with the compound] results in decreased mitochondrial ATP synthesis coupled electron transport, in Hep G2 Cells (PMID 25746382)
- [Diclofenac co-treated with Glucose deficiency co-treated with the compound] results in decreased mitochondrial ATP synthesis coupled electron transport, in Hep G2 Cells (PMID 25746382)
- [entacapone co-treated with Glucose deficiency co-treated with the compound] results in decreased mitochondrial ATP synthesis coupled electron transport, in Hep G2 Cells (PMID 25746382)
- [[Glucose deficiency co-treated with the compound co-treated with Pyruvic Acid] results in increased mitochondrial ATP synthesis coupled electron transport] which results in increased susceptibility to Doxorubicin, in Mammary Glands, Human, Cell Line, Tumor (PMID 25997894)
- [Metformin co-treated with Glucose deficiency co-treated with the compound] results in decreased mitochondrial ATP synthesis coupled electron transport, in Hep G2 Cells (PMID 25746382)
- [nefazodone co-treated with Glucose deficiency co-treated with the compound] results in decreased mitochondrial ATP synthesis coupled electron transport, in Hep G2 Cells (PMID 25746382)
- [Pioglitazone co-treated with Glucose deficiency co-treated with the compound] results in decreased mitochondrial ATP synthesis coupled electron transport, in Hep G2 Cells (PMID 25746382)
- [Rotenone co-treated with Glucose deficiency co-treated with the compound] results in decreased mitochondrial ATP synthesis coupled electron transport, in Hep G2 Cells (PMID 25746382)
- [Tolcapone co-treated with Glucose deficiency co-treated with the compound] results in decreased mitochondrial ATP synthesis coupled electron transport, in Hep G2 Cells (PMID 25746382)
- [Troglitazone co-treated with Glucose deficiency co-treated with the compound] results in decreased mitochondrial ATP synthesis coupled electron transport, in Hep G2 Cells (PMID 25746382)
- Fusaric Acid affects the reaction [[the compound results in increased oxidative phosphorylation] which affects NADP biosynthetic process], in Hep G2 Cells, Cytoplasm (PMID 31654802)
- [the compound results in increased oxidative phosphorylation] which affects NADP biosynthetic process, in Hep G2 Cells, Cytoplasm (PMID 31654802)
- Rotenone inhibits the reaction [[the compound results in increased oxidative phosphorylation] which affects NADP biosynthetic process], in Hep G2 Cells, Cytoplasm (PMID 31654802)
- [the compound co-treated with Glucose deficiency] promotes the reaction [Leflunomide results in increased negative regulation of ATP biosynthetic process], in Hep G2 Cells (PMID 29427785)
- [the compound co-treated with Glucose deficiency] promotes the reaction [teriflunomide results in increased negative regulation of ATP biosynthetic process], in Hep G2 Cells (PMID 29427785)
- the compound results in increased negative regulation of ATP biosynthetic process, in Lens, Crystalline, Epithelium, Cell Line (PMID 29426000)
- Metformin inhibits the reaction [the compound results in increased negative regulation of ATP biosynthetic process], in Lens, Crystalline, Epithelium, Cell Line (PMID 29426000)
- [NDUFA6 protein results in decreased susceptibility to the compound] which results in increased negative regulation of cell death, in Jurkat Cells (PMID 29058724)
- the compound results in increased negative regulation of cell population proliferation, in Lens, Crystalline, Epithelium, Cell Line (PMID 29426000)
- Metformin inhibits the reaction [the compound results in increased negative regulation of cell population proliferation], in Lens, Crystalline, Epithelium, Cell Line (PMID 29426000)
- the compound results in increased negative regulation of mitotic cell cycle, in Lens, Crystalline, Epithelium, Cell Line (PMID 29426000)
- Metformin inhibits the reaction [the compound results in increased negative regulation of mitotic cell cycle], in Lens, Crystalline, Epithelium, Cell Line (PMID 29426000)
- the compound results in increased oxidative phosphorylation, in Hep G2 Cells (PMID 31654802)
- the compound results in increased positive regulation of cell death, in Neurons, Cell Line, Tumor (PMID 23274001)
- sodium bisulfide inhibits the reaction [the compound results in increased positive regulation of cell death], in Neurons, Cell Line, Tumor (PMID 23274001)
- the compound results in increased positive regulation of cellular senescence, in Neurons, Cell Line, Tumor (PMID 23274001)
- sodium bisulfide inhibits the reaction [the compound results in increased positive regulation of cellular senescence], in Neurons, Cell Line, Tumor (PMID 23274001)
- the compound results in increased positive regulation of cytosolic calcium ion concentration, in Lens, Crystalline, Epithelium, Cell Line (PMID 29426000)
- Metformin inhibits the reaction [the compound results in increased positive regulation of cytosolic calcium ion concentration], in Lens, Crystalline, Epithelium, Cell Line (PMID 29426000)
- the compound results in decreased positive regulation of glutathione peroxidase activity, in Neurons, Cell Line, Tumor (PMID 23274001)
- sodium bisulfide inhibits the reaction [the compound results in decreased positive regulation of glutathione peroxidase activity], in Neurons, Cell Line, Tumor (PMID 23274001)
- [Glucose deficiency co-treated with the compound co-treated with Amino Acids co-treated with Pyruvic Acid] results in increased positive regulation of glycolytic process, in Mammary Glands, Human, Cell Line, Tumor (PMID 27358235)
- [Glucose deficiency co-treated with the compound co-treated with Amino Acids co-treated with Pyruvic Acid] results in increased positive regulation of mitochondrial ATP synthesis coupled electron transport, in Mammary Glands, Human, Cell Line, Tumor (PMID 27358235)
- the compound results in increased positive regulation of mitochondrial membrane permeability, in Lens, Crystalline, Epithelium, Cell Line (PMID 29426000)
- Metformin inhibits the reaction [the compound results in increased positive regulation of mitochondrial membrane permeability], in Lens, Crystalline, Epithelium, Cell Line (PMID 29426000)
- the compound results in decreased positive regulation of mitochondrial membrane potential, in Lens, Crystalline, Epithelium, Cell Line (PMID 29426000)
- [Glucose deficiency co-treated with the compound co-treated with Amino Acids co-treated with Pyruvic Acid] inhibits the reaction [Resveratrol results in decreased positive regulation of mitochondrial membrane potential], in Mammary Glands, Human, Cell Line, Tumor (PMID 27358235)
- Metformin inhibits the reaction [the compound results in decreased positive regulation of mitochondrial membrane potential], in Lens, Crystalline, Epithelium, Cell Line (PMID 29426000)
- the compound results in increased positive regulation of p38MAPK cascade, in Lens, Crystalline, Epithelium, Cell Line (PMID 29426000)
- the compound results in increased positive regulation of reactive oxygen species biosynthetic process, in Neurons, Cell Line, Tumor (PMID 23274001)
- the compound results in increased positive regulation of reactive oxygen species biosynthetic process, in Lens, Crystalline, Epithelium, Cell Line (PMID 29426000)
- Metformin inhibits the reaction [the compound results in increased positive regulation of reactive oxygen species biosynthetic process], in Lens, Crystalline, Epithelium, Cell Line (PMID 29426000)
- Sirolimus inhibits the reaction [the compound results in increased positive regulation of reactive oxygen species biosynthetic process], in Lens, Crystalline, Epithelium, Cell Line (PMID 29426000)
- sodium bisulfide inhibits the reaction [the compound results in increased positive regulation of reactive oxygen species biosynthetic process], in Neurons, Cell Line, Tumor (PMID 23274001)
- the compound results in decreased positive regulation of superoxide dismutase activity, in Neurons, Cell Line, Tumor (PMID 23274001)
- sodium bisulfide inhibits the reaction [the compound results in decreased positive regulation of superoxide dismutase activity], in Neurons, Cell Line, Tumor (PMID 23274001)
- the compound results in decreased protein lipidation involved in autophagosome assembly, in Neural Stem Cells, Cell Line, Tumor (PMID 28302704)
- the compound results in increased protein lipidation involved in autophagosome assembly, in Lens, Crystalline, Epithelium, Cell Line (PMID 29426000)
- Hydroxychloroquine inhibits the reaction [Metformin inhibits the reaction [the compound results in increased protein lipidation involved in autophagosome assembly]], in Lens, Crystalline, Epithelium, Cell Line (PMID 29426000)
- Metformin inhibits the reaction [the compound results in increased protein lipidation involved in autophagosome assembly], in Lens, Crystalline, Epithelium, Cell Line (PMID 29426000)
- MIR34A mRNA promotes the reaction [the compound results in decreased protein lipidation involved in autophagosome assembly], in Neural Stem Cells, Cell Line, Tumor (PMID 28302704)
- the compound affects regulation of autophagy, in Lens, Crystalline, Epithelium, Cell Line (PMID 29426000)
- Metformin inhibits the reaction [the compound affects regulation of autophagy], in Lens, Crystalline, Epithelium, Cell Line (PMID 29426000)
- the compound results in increased stress-induced premature senescence, in Lens, Crystalline, Epithelium, Cell Line (PMID 29426000)
- Hydroxychloroquine inhibits the reaction [Metformin inhibits the reaction [the compound results in increased stress-induced premature senescence]], in Lens, Crystalline, Epithelium, Cell Line (PMID 29426000)
- Hydroxychloroquine inhibits the reaction [Sirolimus inhibits the reaction [the compound results in increased stress-induced premature senescence]], in Lens, Crystalline, Epithelium, Cell Line (PMID 29426000)
- Metformin inhibits the reaction [the compound results in increased stress-induced premature senescence], in Lens, Crystalline, Epithelium, Cell Line (PMID 29426000)
- Sirolimus inhibits the reaction [the compound results in increased stress-induced premature senescence], in Lens, Crystalline, Epithelium, Cell Line (PMID 29426000)

Compound: Galactose (MeSH D005690)
